# Oxyquinoline sulfate
KEGG compound C18478

Properties
Formula: (C9H7NO)2. H2SO4
Exact mass: 388.0729
Mol weight: 388.3944

Comment
Same as: D02414

Cross-references
CAS: 134-31-6
PubChem: 124489152
ChEBI: 81774
